A human disease entry

Genes
ST14 (ST14 transmembrane serine protease matriptase)

Networks
Cornified envelope formation (nt06545)

The disease described above: Ichthyosis with hypotrichosis
KEGG disease H00739
Category: Congenital malformation

Ichthyosis with hypotrichosis is a syndromic form of autosomal recessive congenital ichthyoses associated with abnormal hair. Sparse scalp hair, wrinkled skin, and corneal abnormalities are observed in patients with the disease. It is linked to ST14 encoding the matriptase serine protease.

Classification
Human diseases in ICD-11 classification > 20 Developmental anomalies > Multiple developmental anomalies or syndromes > LD27  Syndromes with skin or mucosal anomalies as a major feature
Pathway-based classification of diseases > Cellular process > nt06545  Cornified envelope formation

Cross-references
ICD-11: LD27.2
MeSH: C536273
OMIM: 602400

References
Avrahami L et al. Autosomal recessive ichthyosis with hypotrichosis syndrome: further delineation of the phenotype. Clin Genet 74:47-53 (2008) doi:10.1111/j.1399-0004.2008.01006.x
Basel-Vanagaite L et al. Autosomal recessive ichthyosis with hypotrichosis caused by a mutation in ST14, encoding type II transmembrane serine protease matriptase. Am J Hum Genet 80:467-77 (2007) doi:10.1086/512487
List K et al. Autosomal ichthyosis with hypotrichosis syndrome displays low matriptase proteolytic activity and is phenocopied in ST14 hypomorphic mice. J Biol Chem 282:36714-23 (2007) doi:10.1074/jbc.M705521200
